Thiamine diphosphate biosynthesis in Malacoplasma penetrans (strain HF-2) (Mycoplasma penetrans)

Class: Cofactor biosynthesis

Member: Probable tRNA sulfurtransferase, gene thiI (MYPE5860), UniProt Q8EVH8, EC 2.8.1.4
  [ThiI sulfur-carrier protein]-S-sulfanyl-L-cysteine + a uridine in tRNA + 2 reduced [2Fe-2S]-[ferredoxin] + ATP + H(+) = [ThiI sulfur-carrier protein]-L-cysteine + a 4-thiouridine in tRNA + 2 oxidized [2Fe-2S]-[ferredoxin] + AMP + diphosphate [RHEA:24176]
  [ThiS sulfur-carrier protein]-C-terminal Gly-Gly-AMP + S-sulfanyl-L-cysteinyl-[cysteine desulfurase] + AH2 = [ThiS sulfur-carrier protein]-C-terminal-Gly-aminoethanethioate + L-cysteinyl-[cysteine desulfurase] + A + AMP + 2 H(+) [RHEA:43340]
  Location: Cytoplasm
  Function: Catalyzes the ATP-dependent transfer of a sulfur to tRNA to produce 4-thiouridine in position 8 of tRNAs, which functions as a near-UV photosensor. Also catalyzes the transfer of sulfur to the sulfur carrier protein ThiS, forming ThiS-thiocarboxylate. This is a step in the synthesis of thiazole, in the thiamine biosynthesis pathway. The sulfur is donated as persulfide by IscS.
  Evidence for the pathway: by sequence model
